Enzyme: ADP ribose phosphorylase
EC 2.7.7.35
Class: Transferases > Transferring phosphorus-containing groups > Nucleotidyltransferases
Systematic name: ADP:D-ribose-5-phosphate adenylyltransferase
Also called: ribose-5-phosphate adenylyltransferase (ambiguous); adenosine diphosphoribose phosphorylase (ambiguous)

Reaction
* ADP + D-ribose 5-phosphate = phosphate + ADP-D-ribose

Reactions in KEGG
* ADP + D-Ribose 5-phosphate <=> Orthophosphate + ADP-ribose (R01052)

Substrates
* ADP; D-ribose 5-phosphate

Products
* phosphate; ADP-D-ribose

Comment
* The enzyme, characterized from the single-celled alga Euglena gracilis, catalyses an irreversible reaction in the direction of ADP formation. cf. EC 2.7.7.96, ADP-D-ribose pyrophosphorylase.

History
* EC 2.7.7.35 created 1972, modified 2016

References
* Evans WR and San Pietro A. Phosphorolysis of adenosine diphosphoribose. Arch Biochem Biophys 113:236-44 (1966) PMID:4287446
* Stern AI and Avron M. An adenosine 5'-diphosphate ribose:orthophosphate adenylyltransferase from Euglena gracilis. Biochim Biophys Acta 118:577-91 (1966) PMID:5970863
